Organism: Homo sapiens
Source: HGNC, mainclass

Members (7):
- NT5C, NT5C1A, NT5C1B, NT5C2, NT5C3A, NT5E, NT5M

Category: 5'-nucleotidases